SynGO synapse annotation of Crhr1
GO-CAM causal activity model. Organism: Mus musculus.
Rationale: "Using the finer resolution afforded by EM (Fig. 3), CRF1-immunogold particles were primarily concentrated at asymmetric PSDs of dendritic spines, typical sites for the location of excitatory synapses. This localization of the receptor is consistent with a potentiating role of CRH on hippocampal neurotransmission." Based on the known transmembrane topology of this protein, "integral component of ... membrane" term was selected.. Experimental description: M&M: "For electron microscopy (EM), mice received pentobarbital at 300 mg/kg, and perfusates consisted of saline followed by a solution of 0.1% glutaraldehyde, 4% paraformaldehyde and 0.2% picric acid in 0.1 M PB. Brains were removed and postfixed in the same fixative overnight, then washed in PB." antibody: "Sections were processed for concurrent immuno-labeling of CRF1 and pCREB, as described in detail previously (Chen et al., 2001b), using goat anti-CRF1 polyclonal antiserum (1:10,000; Santa Cruz, CA, USA)"
Gene products: Crhr1

Annotated activities:
1. activity of Crhr1 [electron microscopy, immunodetection assay: PMID 15183503]
   occurs in: postsynaptic density membrane (part of glutamatergic synapse (part of hippocampal formation)) [PMID 15183503]